Regulator: FAM83F
Type: protein
Organism: Homo sapiens
Identifier: Q8NEG4
Protein name: Scaffolding CK1 anchoring protein F

Targets:
- FAM83F up-regulates the quantity of CSNK1A1 by binding. PMID 29789297
- FAM83F up-regulates the quantity of CSNK1A1L by binding. PMID 29789297